RSA3 (SGD:S000004211)
Organism: Saccharomyces cerevisiae S288C
Type: Gene Ontology causal activity model

Annotated activities:
- RSA3 has no recorded molecular function [no data found: GO_REF:0000015]
- RSA3 acts in ribosomal large subunit assembly [mutant phenotype: PMID 15126390]
Other statements:
- RSA3 (located in nucleolus) [high throughput direct assay: PMID 14562095]
- RSA3 (part of preribosome, large subunit precursor) [direct assay: PMID 15126390]